Target: OR5M11
Organism: Homo sapiens
Identifier: Q96RB7
Protein name: Olfactory receptor 5M11

Regulation collected from pathway and interaction resources:
- FOXP3 (Forkhead box protein P3) regulates transcription of OR5M11 [HTRIdb; PMID 20554955]

Intercellular roles and location: cell surface, plasma membrane, receptor, transmembrane